Spontaneous Reaction in Geobacter metallireducens
Subsystem of Feist2014 - Geobacter metallireducens GS-15 metabolism (BioModels MODEL2204190002), a genome-scale metabolic model of Geobacter metallireducens. It holds 4 reactions.

1. iron-sulfur cluster damage (peroxide, spontaneous) (FESD1s)
   2 [4Fe-4S] iron-sulfur cluster + 2 H+ + Hydrogen peroxide => 2 [3Fe-4S] damaged iron-sulfur cluster + 2 Fe3+ + 2 H2O  (cytosol)
   Genes: none (spontaneous)

2. iron-sulfur cluster damage (nitrous oxide, spontaneous) (FESD2s)
   2 [4Fe-4S] iron-sulfur cluster + 2 H+ + 2 Nitric oxide => 2 [3Fe-4S] damaged iron-sulfur cluster + 2 Fe3+ + H2O + Nitrous oxide  (cytosol)
   Genes: none (spontaneous)

3. methionine oxidation (spontaneous) (METOX1s)
   Hydrogen peroxide + L-Methionine => H2O + L-Methionine Sulfoxide  (cytosol)
   Genes: none (spontaneous)

4. methionine oxidation 2 (spontaneous) (METOX2s)
   Hydrogen peroxide + L-Methionine => H2O + L-methionine-R-sulfoxide  (cytosol)
   Genes: none (spontaneous)